MIR16-1 (microRNA 16-1)
Signalling relations curated in SPIKE. Organism: Homo sapiens.

Member of: mir16 fam (family)
Upstream: TP53 activates (+) MIR16-1. p53 directly modulates Drosha-mediated miRNA processing. [Suzuki 2011, PMID 20876186] [Suzuki 2009, PMID 19626115]
Downstream: MIR16-1 inhibits (-) BMI1 by mrna stability [Bhattacharya 2009, PMID 19903841]
Downstream: MIR16-1 inhibits (-) CCND1 [Chen 2008, PMID 18483394]
Downstream: MIR16-1 inhibits (-) BCL2 [Koscianska 2007, PMID 17877811] [Wan 2011, PMID 21741842] [Crosby 2009, PMID 19141645]